Ligand: PD 176252
Type: synthetic organic

Targets:
BB1 receptor [NMBR] (antagonist, selective; pIC50 9.3-9.8; human; PMID 19463875)
BB2 receptor [GRPR] (antagonist; pIC50 6.7-6.8; human; PMID 19463875)
BB2 receptor [GRPR] (antagonist; pKi 9.0; human; PMID 9873586)